Type: synthetic organic

Targets:
1. enhancer of zeste 1 polycomb repressive complex 2 subunit [EZH1] (inhibitor, inhibition; pIC50 6.6; human; PMID 24900432)
2. enhancer of zeste 2 polycomb repressive complex 2 subunit [EZH2] (inhibitor, inhibition; pIC50 8.4; human; PMID 24900432)

Ligand: GSK343